Signaling mechanisms of the five major endothelium-derived hyperpolarizing factors (EDHFs)
Inducible Endothelium-Derived Hyperpolarizing Factor (iEDHF): Role of the 15-Lipoxygenase-EDHF Pathway. William B. Campbell, et al. J Cardiovasc Pharmacol. ;61(3):176-187. PMC3594564, F1

Signaling mechanisms of the five major endothelium-derived hyperpolarizing factors (EDHFs). Shear stress or endothelium-dependent agonists including acetylcholine and bradykinin stimulate EDHF-dependent vascular relaxation. EDHF mediators include: (1) electrical transmission of endothelial hyperpolarization through myoendothelial gap junctions, (1) K ion, (2) C-type natriuretic peptide (CNP), (3) hydrogen peroxide (H2O2), (4) epoxyeicosatrienoic acids (EETs) and (5) 15-lipoxygenase-1 (15-LO-1) metabolites, 15-H-11,12-EETA and 11,12,15-THETA. The 15-LO-1 inducible EDHF pathway is highlighted. The shaded numbers in the figure refer to the Classification of EDHF section of the text and correspond to numbered descriptions of 5 major EDHFs.

Automatic matches of the figure's words to Homo sapiens gene names (unchecked): CNP, GEM, SOD1, SOD2, NOS3, SOD3, NOS2, RASA1, TNMD, NOS1
